# CASP6
Type: protein
Organism: Homo sapiens
Identifier: P55212
Protein name: Caspase-6

Targets:
- CASP6 is a component of Caspase 6 complex (complex); regulator modified by cleavage:Asp23. PMID 21621544
- CASP6 up-regulates the activity of APP by cleavage at Asp616. PMID 10438520
- CASP6 up-regulates CASP8 by cleavage. PMID 11455969
- CASP6 up-regulates the activity of N (Nucleoprotein, Severe acute respiratory syndrome-related coronavirus) by cleavage at Asp400, Asp403. PMID 18155731
- CASP6 up-regulates the activity of PSEN1 by cleavage at Asp333, Asp345. PMID 10069390
- CASP6 up-regulates the activity of PSEN2 by cleavage at Asp326, Asp329. PMID 10069390
- CASP6 down-regulates LMNA by cleavage. PMID 11058599